Pathway figure: Expression Profile of Genes Related to the Th17 Pathway in Macrophages Infected by Leishmania major and Leishmania amazonensis: The Use of Gene Regulatory Networks in Modeling This Pathway
Paper: Expression Profile of Genes Related to the Th17 Pathway in Macrophages Infected by Leishmania major and Leishmania amazonensis: The Use of Gene Regulatory Networks in Modeling This Pathway. Leilane Oliveira Gonçalves, et al. Front Cell Infect Microbiol. 2022;12:826523. PMC9239034, F1
Text mining of the figure suggests these Homo sapiens genes: STAT1, TRAF2, USP25, JUN, OSM, CCL20

Caption: Diagram of the constructed network. The network diagram was constructed using the yEd Graph Editor according to the mEPN notation, described by , using the information obtained from the search carried out in the literature. The components (genes) in the IL-17 gene regulatory network (GRN) are represented by rectangles connected by arrows that indicate the molecular interactions found during the literature review step. System start nodes (transcription factors) are represented by colored rectangles in black. The GRN output signal is represented in the rectangle on the right side of the diagram.
